A compound

Properties:
- Formula: C10H10O3
- Exact mass: 178.0630
- Mol weight: 178.18

Reactions:
- S-Adenosyl-L-methionine + Phenylpyruvate <=> S-Adenosyl-L-homocysteine + this compound (R10431, EC 2.1.1.281)
- (2S,3S)-3-Methylphenylalanine + 2-Oxoglutarate <=> this compound + L-Glutamate (R10845, EC 2.6.1.107, 2.6.1.57)

This compound is (3S)-2-Oxo-3-phenylbutanoate.
KEGG compound C20646
Also called: (3S)-beta-Methylphenylpyruvate

Cross-references:
- PubChem: 172232370
